Reaction: L-Homocysteine + S-Methyl-L-methionine <-> 2 L-Methionine (SABIO-RK)

Arabidopsis thaliana: homocysteine S-methyltransferase (EC 2.1.1.10).
  - L-Homocysteine + S-Methyl-L-methionine => L-Methionine; recombinant; pH 7.5, 30 °C; Vmax 2.317e-06 mol s^-1 g^-1, Km(S-Methyl-L-methionine) 2.9e-05 M, concentration(S-Methyl-L-methionine) 0 to 0.0002 M, concentration(L-Homocysteine) 0.002 M
  - L-Homocysteine + S-Methyl-L-methionine => L-Methionine; recombinant; pH 7.5, 30 °C; concentration(L-Homocysteine) 0 to 0.002 M, Vmax 2.317e-06 mol s^-1 g^-1, concentration(S-Methyl-L-methionine) 0.0002 M, Km(L-Homocysteine) 6.7e-05 M
  - L-Homocysteine + S-Methyl-L-methionine => L-Methionine; recombinant; pH 7.5, 30 °C; concentration(L-Homocysteine) 0.002 M, Km(S-Methyl-L-methionine) 5e-05 M, concentration(S-Methyl-L-methionine) 0 to 0.0002 M, Vmax 2.65e-07 mol s^-1 g^-1
  - S-Methyl-L-methionine + L-Homocysteine => L-Methionine; recombinant; pH 7.5, 25 °C; Km(S-Methyl-L-methionine) 0.000335 M, Km(L-Homocysteine) 2.7e-05 M, concentration(L-Homocysteine) 0.002 M, concentration(S-Methyl-L-methionine) 0.0002 M
Arabidopsis thaliana: homocysteine S-methyltransferase (EC 2.1.1.10), HMT-2 (Q9M1W4). Source: Characterization and functional expression of cDNAs encoding methionine-sensitive and -insensitive homocysteine S-methyltransferases from Arabidopsis (PMID 10747987).
  - L-Homocysteine + S-Methyl-L-methionine => L-Methionine; tissue leaf; recombinant; pH 7.5, 30 °C; Km(L-Homocysteine) 1.8e-05 M, concentration(S-Methyl-L-methionine) 0.0002 M, Vmax 2.65e-07 mol s^-1 g^-1, concentration(L-Homocysteine) 0 to 0.002 M